Reaction: 2-hydroxy-2-methyl-3-phytyl-2,3-dihydronaphthoquinone:oxidized-dithiothreitol oxidoreductase
KEGG reaction R05830

[Equation]
2-Hydroxy-vitamin K + Oxidized dithiothreitol <=> Vitamin K1 epoxide + Dithiothreitol

[Compounds]
- Dithiothreitol (C00265, C4H10O2S2)
- Oxidized dithiothreitol (C01119, C4H8O2S2)
- 2-Hydroxy-vitamin K (C02793, C31H48O3)
- Vitamin K1 epoxide (C05849, C31H46O3)

[Substrate-product pairs]
- 2-Hydroxy-vitamin K / Vitamin K1 epoxide (RC01601)

[Enzymes]
- vitamin-K-epoxide reductase (warfarin-insensitive) (EC 1.17.4.5)

[Comment]
- see R03512
